17-alpha-Hydroxyprogesterone
Homo sapiens, Comparative Toxicogenomics Database, MeSH D019326

17-alpha-Hydroxyprogesterone results in increased activity of protein:
- AR (PMID 21543282)

Interactions in context:
- 17-alpha-Hydroxyprogesterone inhibits the reaction [[Dexamethasone co-treated with Rosiglitazone co-treated with 1-Methyl-3-isobutylxanthine co-treated with INS protein] results in increased expression of and results in increased secretion of ADIPOQ protein] (PMID 29782964)
- 17-alpha-Hydroxyprogesterone inhibits the reaction [[6-fluorotestosterone co-treated with Norgestrel] binds to and results in increased activity of AR protein] (PMID 33049310)
- [[abiraterone results in decreased activity of CYP17A1 protein] which results in decreased hydroxylation of Progesterone] which results in increased chemical synthesis of 17-alpha-Hydroxyprogesterone (PMID 29100959)
- CYP17A1 protein affects the abundance of 17-alpha-Hydroxyprogesterone (PMID 21427057)
- CYP17A1 protein affects the chemical synthesis of 17-alpha-Hydroxyprogesterone (PMID 16030167)
- CYP17A1 protein affects the metabolism of 17-alpha-Hydroxyprogesterone (PMID 16030167)
- [CYP17A1 protein results in increased hydroxylation of Progesterone] which results in increased chemical synthesis of 17-alpha-Hydroxyprogesterone (PMID 17194026, 29100959)
- CYP17A1 protein results in increased metabolism of 17-alpha-Hydroxyprogesterone (PMID 29100959)
- [CYP17A1 protein results in increased metabolism of 17-alpha-Hydroxyprogesterone] which results in increased chemical synthesis of Androstenedione (PMID 29100959)
- Duloxetine Hydrochloride inhibits the reaction [[CYP17A1 protein results in increased hydroxylation of Progesterone] which results in increased chemical synthesis of 17-alpha-Hydroxyprogesterone] (PMID 29100959)
- Duloxetine Hydrochloride inhibits the reaction [CYP17A1 protein results in increased metabolism of 17-alpha-Hydroxyprogesterone] (PMID 29100959)
- Duloxetine Hydrochloride inhibits the reaction [[CYP17A1 protein results in increased metabolism of 17-alpha-Hydroxyprogesterone] which results in increased chemical synthesis of Androstenedione] (PMID 29100959)
- TNF protein inhibits the reaction [CYP17A1 protein affects the metabolism of 17-alpha-Hydroxyprogesterone] (PMID 16030167)
- Venlafaxine Hydrochloride inhibits the reaction [[CYP17A1 protein results in increased hydroxylation of Progesterone] which results in increased chemical synthesis of 17-alpha-Hydroxyprogesterone] (PMID 29100959)
- Venlafaxine Hydrochloride inhibits the reaction [CYP17A1 protein results in increased metabolism of 17-alpha-Hydroxyprogesterone] (PMID 29100959)
- Venlafaxine Hydrochloride inhibits the reaction [[CYP17A1 protein results in increased metabolism of 17-alpha-Hydroxyprogesterone] which results in increased chemical synthesis of Androstenedione] (PMID 29100959)
- CYP21A2 protein mutant form results in decreased metabolism of 17-alpha-Hydroxyprogesterone (PMID 18445671)
- CYP21A2 protein results in increased metabolism of 17-alpha-Hydroxyprogesterone (PMID 18445671)
- 17-alpha-Hydroxyprogesterone binds to and results in increased activity of ESR1 protein (PMID 33049310)
- 17-alpha-Hydroxyprogesterone binds to and results in increased activity of ESR2 protein (PMID 33049310)
- [17-alpha-Hydroxyprogesterone co-treated with Rosiglitazone co-treated with 1-Methyl-3-isobutylxanthine co-treated with INS protein] results in increased expression of FABP4 protein (PMID 29782964)
- 17-alpha-Hydroxyprogesterone binds to and results in increased activity of NR1I2 protein (PMID 33049310)
- 17-alpha-Hydroxyprogesterone analog binds to and results in increased activity of NR3C1 protein (PMID 18060946)
- 17-alpha-Hydroxyprogesterone analog binds to and results in increased activity of PGR protein (PMID 18060946)
- 17-alpha-Hydroxyprogesterone inhibits the reaction [SLC22A2 protein results in increased uptake of 4-(4-dimethylaminostyryl)-1-methylpyridinium] (PMID 21599003)

Effects on cell and tissue processes:
- [Fluconazole affects C21-steroid hormone metabolic process] which affects the abundance of 17-alpha-Hydroxyprogesterone, in Adrenal Cortex, Cell Line, Tumor (PMID 23038793)
- [Fluconazole affects C21-steroid hormone metabolic process] which results in increased abundance of 17-alpha-Hydroxyprogesterone, in Adrenal Cortex, Cell Line (PMID 23038793)
- [Ketoconazole affects C21-steroid hormone metabolic process] which results in decreased abundance of 17-alpha-Hydroxyprogesterone, in Adrenal Cortex, Cell Line (PMID 23038793)
- [Ketoconazole affects C21-steroid hormone metabolic process] which results in decreased abundance of 17-alpha-Hydroxyprogesterone, in Adrenal Cortex, Cell Line, Tumor (PMID 23038793)
- [17-alpha-Hydroxyprogesterone co-treated with Rosiglitazone co-treated with 1-Methyl-3-isobutylxanthine co-treated with INS protein] results in increased negative regulation of fat cell differentiation, in Subcutaneous Fat, Stem Cells, Cells, Cultured (PMID 29782964)
- [[Clotrimazole results in decreased activity of CYP17A1 protein] which results in increased negative regulation of lyase activity] which results in increased metabolism of 17-alpha-Hydroxyprogesterone, in Adrenal Cortex, Cell Line, Tumor (PMID 31330226)
- [[Fluconazole affects the activity of CYP17A1 protein] which results in increased negative regulation of lyase activity] which results in decreased metabolism of 17-alpha-Hydroxyprogesterone, in Adrenal Cortex, Cell Line, Tumor (PMID 31330226)
- [[Ketoconazole results in decreased activity of CYP17A1 protein] which results in increased negative regulation of lyase activity] which results in decreased metabolism of 17-alpha-Hydroxyprogesterone, in Adrenal Cortex, Cell Line, Tumor (PMID 31330226)
- [[Miconazole results in decreased activity of CYP17A1 protein] which results in increased negative regulation of lyase activity] which results in decreased metabolism of 17-alpha-Hydroxyprogesterone, in Adrenal Cortex, Cell Line, Tumor (PMID 31330226)
- [[Ketoconazole results in decreased activity of CYP17A1 protein] which results in increased negative regulation of oxidoreductase activity] which results in decreased chemical synthesis of 17-alpha-Hydroxyprogesterone, in Adrenal Cortex, Cell Line, Tumor (PMID 31330226)
- [[Miconazole results in decreased activity of CYP17A1 protein] which results in increased negative regulation of oxidoreductase activity] which results in decreased chemical synthesis of 17-alpha-Hydroxyprogesterone, in Adrenal Cortex, Cell Line, Tumor (PMID 31330226)
- [Clotrimazole results in increased negative regulation of steroid hormone biosynthetic process] which results in decreased abundance of 17-alpha-Hydroxyprogesterone, in Adrenal Cortex, Cell Line, Tumor (PMID 31330226)
- [Tramadol results in increased negative regulation of steroid hormone biosynthetic process] which results in decreased abundance of 17-alpha-Hydroxyprogesterone, in Adrenal Cortex, Cell Line, Tumor (PMID 29100959)
- [Venlafaxine Hydrochloride results in increased negative regulation of steroid hormone biosynthetic process] which results in decreased abundance of 17-alpha-Hydroxyprogesterone, in Adrenal Cortex, Cell Line, Tumor (PMID 29100959)
- [17-alpha-Hydroxyprogesterone co-treated with Rosiglitazone co-treated with 1-Methyl-3-isobutylxanthine co-treated with INS protein] results in increased positive regulation of lipid storage, in Subcutaneous Fat, Stem Cells, Cells, Cultured (PMID 29782964)
- 17-alpha-Hydroxyprogesterone inhibits the reaction [[Dexamethasone co-treated with Rosiglitazone co-treated with 1-Methyl-3-isobutylxanthine co-treated with INS protein] results in increased positive regulation of lipid storage], in Subcutaneous Fat, Stem Cells, Cells, Cultured (PMID 29782964)
- [[Fluconazole affects the activity of CYP17A1 protein] which results in increased positive regulation of oxidoreductase activity] which results in increased chemical synthesis of 17-alpha-Hydroxyprogesterone, in Adrenal Cortex, Cell Line, Tumor (PMID 31330226)
- [Fluconazole affects regulation of steroid hormone biosynthetic process] which results in increased abundance of 17-alpha-Hydroxyprogesterone, in Adrenal Cortex, Cell Line, Tumor (PMID 31330226)
- [Ketoconazole affects regulation of steroid hormone biosynthetic process] which results in decreased abundance of 17-alpha-Hydroxyprogesterone, in Adrenal Cortex, Cell Line, Tumor (PMID 31330226)
- [Miconazole affects regulation of steroid hormone biosynthetic process] which results in increased abundance of 17-alpha-Hydroxyprogesterone, in Adrenal Cortex, Cell Line, Tumor (PMID 31330226)
- [Atorvastatin results in decreased steroid biosynthetic process] which results in decreased abundance of 17-alpha-Hydroxyprogesterone, in Adrenal Cortex, Cell Line, Tumor (PMID 29574565)
- [Colforsin results in increased steroid biosynthetic process] which results in increased secretion of 17-alpha-Hydroxyprogesterone, in Adrenal Cortex, Cell Line, Tumor (PMID 28235592)
- [Flutamide affects steroid metabolic process] which results in increased abundance of 17-alpha-Hydroxyprogesterone, in Adrenal Cortex, Cell Line, Tumor (PMID 38176580)
- [Linuron affects steroid metabolic process] which results in decreased abundance of 17-alpha-Hydroxyprogesterone, in Adrenal Cortex, Cell Line, Tumor (PMID 38176580)
- [[Polystyrenes results in increased abundance of Microplastics] which affects steroid metabolic process] which results in increased secretion of 17-alpha-Hydroxyprogesterone, in Adrenal Glands, Cell Line, Tumor (PMID 39243830)
